Pathway: coenzyme A biosynthesis
Organism: Acaryochloris marina (strain MBIC 11017)

Class: Cofactor biosynthesis

Sub-pathway: CoA from (R)-pantothenate
Step 4 of 5: Phosphopantetheine adenylyltransferase, gene coaD (AM1_4068), UniProt B0CAI3, EC 2.7.7.3
  (R)-4'-phosphopantetheine + ATP + H(+) = 3'-dephospho-CoA + diphosphate [RHEA:19801]
  Cofactors: Mg(2+)
  Location: Cytoplasm
  Evidence for the pathway: by sequence model
